Possible Homo sapiens genes, matched automatically to the figure's text: TNF, IFNG, CD4, CTSH, DNMT1, P2RY11

Caption: Hypothetical model for the aggravation of autoimmune response in Pdmx-associated and spontaneous NT1.The immune response in NT1 is highly heterogenic with different pathways affected during the disease progression. We favor the idea that the lifelong risk for NT1 or for disease aggravation in pre-disposed individuals is increased following inflammatory triggers upon breaching of the blood–brain barrier (BBB) and with activation of preexisting auto-reactive antibodies (Ab) and cells reaching brain. Consequently, an immune response to A/H1N1 (and subsequent molecular mimicry) or a generalized stimulation of the immune system mediated by the Pdmx vaccine as AS03-adjuvanted vaccine can act as the inflammatory trigger (; ; ). The inflammation triggers include i) infections (examples of pathogens are shown), ii) genetic factors, or iii) chronic inflammation (). The polyclonal Ab response from peripheral tissue may initiate disease by concentrating antigens in the brain to presentation-competent cells (). Recent data show further that peripherally produced human anti-CNS reactive antibodies are capable of opsonizing human CNS antigens (). The entry of immune cells (T cells, B cells, macrophages, microglia and mast cells) cause neuroinflammation with the release of cytokines that damage neurons including HCRT+ neurons involved in sleep/wake regulation. Production of auto-reactive antibodies as a secondary response to cell death of HCRT-or other brain-resident cells can occur via antigen presenting cells. Prostaglandins are part of the inflammatory response in the brain acting via specific receptors. In particular, DP1 is produced by astrocytes, oligodendrocytes, neurons, microglia and meningeal cells (; ; ). PGD2 signaling is known to prevent excessive inflammasome activation and may act as an anti-inflammatory pathway in the brain. Additionally, in brain residing mast cells, DP1 activity promotes maturation and histamine release (). The latter is of particular interest given that histamine levels in the CSF of NT1-diseased are reduced (). Thus, our findings suggest that the anti-DP1 immune response, whether causal or sequel, can interfere with PGD2 signaling in the brain. The results provide also evidence that the dysfunctional DP1 network can be a target for diagnosis and intervention of NT1, a conclusion that warrants further investigations.
Paper: Prostaglandin D2 Receptor DP1 Antibodies Predict Vaccine-induced and Spontaneous Narcolepsy Type 1: Large-scale Study of Antibody Profiling. Helle Sadam, et al. EBioMedicine. 2018 Mar;29:47-59. PMC5925455, F7
Pathway figure: Hypothetical model for the aggravation of autoimmune response in Pdmx-associated and spontaneous NT1.The immune response in NT1 is highly heterogenic with different pathways affected during the disease progression
